MNXR195026: reaction in the MetaNetX namespace

Reaction: 2-O-p-Coumaroyl glyceride + CoA = 4-coumaroyl-CoA + glycerol
Mass and charge balanced.
Compounds:
- 2-O-p-Coumaroyl glyceride (MNXM1133051; sabiorkM:31752), C12H14O5, charge 0, SMILES O=C(/C=C/C1=CC=C(O)C=C1)OC(CO)CO
- CoA (MNXM727276; chebi:57287), C21H32N7O16P3S, charge -4, SMILES CC(C)(COP(=O)([O-])OP(=O)([O-])OC[C@H]1O[C@@H](N2C=NC3=C2N=CN=C3N)[C@H](O)[C@@H]1OP(=O)([O-])[O-])[C@@H](O)C(=O)NCCC(=O)NCCS
- 4-coumaroyl-CoA (MNXM1363815; chebi:57355), C30H38N7O18P3S, charge -4, SMILES CC(C)(COP(=O)([O-])OP(=O)([O-])OC[C@H]1O[C@@H](N2C=NC3=C2N=CN=C3N)[C@H](O)[C@@H]1OP(=O)([O-])[O-])[C@@H](O)C(=O)NCCC(=O)NCCSC(=O)C=CC1=CC=C(O)C=C1
- glycerol (MNXM89612; chebi:17754), C3H8O3, charge 0, SMILES OCC(O)CO
EC numbers: 2.3.1

The same reaction in each source database:
- SABIO-RK 15611: Glycerol + 4-Coumaroyl-CoA = Coenzyme A + 2-O-p-Coumaroyl glyceride
